MNXR107825: 4-[(1R)-1-Hydroxy-2-(methylamino)ethyl]-1,2-benzenediol:oxygen oxidoreductase(deaminating)(flavin-containing)

Reaction: (R)-3,4-dihydroxymandelaldehyde + methylamine + H2O2 = (R)-adrenaline + O2 + H2O
Mass and charge balanced.
EC numbers: 1.4.3.4 (monoamine oxidase)

The same reaction in each source database:
- BiGG 41R1H2MAE12BOOX (4-[(1R)-1-Hydroxy-2-(methylamino)ethyl]-1,2-benzenediol:oxygen oxidoreductase(deaminating)(flavin-containing)): Hydrogen peroxide + 3,4-Dihydroxymandelaldehyde + Methylamine = H2O H2O + O2 O2 + Adrenaline
- KEGG R02919 (4-[(1R)-1-hydroxy-2-(methylamino)ethyl]-1,2-benzenediol:oxygen oxidoreductase(deaminating)(flavin-containing)): L-Adrenaline + H2O + Oxygen <=> 3,4-Dihydroxymandelaldehyde + Methylamine + Hydrogen peroxide
- MetaCyc RXN-10908: (R)-adrenaline + H2O + dioxygen => 3,4-dihydroxyphenylglycolaldehyde + methylamine + hydrogen peroxide
- Rhea 51168: (R)-adrenaline + O2 + H2O = (R)-3,4-dihydroxymandelaldehyde + methylamine + H2O2
- ModelSEED rxn02087 (4-[(1R)-1-Hydroxy-2-(methylamino)ethyl]-1,2-benzenediol:oxygen oxidoreductase(deaminating)(flavin-containing); 4-[(1R)-1-Hydroxy-2-(methylamino)ethyl]-1,2-benzenediol:oxygen; R02919; adrenaline oxidase; oxidoreductase(deaminating)(flavin-containing)): H2O + O2 + L-Adrenaline = H2O2 + Methanamine + 3,4-Dihydroxymandelaldehyde
- ModelSEED rxn21212 (adrenaline oxidase; 4-[(1R)-1-Hydroxy-2-(methylamino)ethyl]-1,2-benzenediol:oxygen; 4-[(1R)-1-Hydroxy-2-(methylamino)ethyl]-1,2-benzenediol:oxygen oxidoreductase(deaminating)(flavin-containing); RXN-10908.m; oxidoreductase(deaminating)(flavin-containing)): H2O + O2 + L-Adrenaline = H2O2 + Methanamine + 3,4-Dihydroxymandelaldehyde
- VMH 41R1H2MAE12BOOX: Water + O2 + Adrenaline => Hydrogen peroxide + 3,4-Dihydroxymandelaldehyde + methylammonium
